Deleted entry
EC 1.1.3.3
Class: Oxidoreductases > Acting on the CH-OH group of donors > With oxygen as acceptor

## Comment
- Deleted entry: malate oxidase. Now classified as EC 1.1.5.4, malate dehydrogenase (quinone).

## History
- EC 1.1.3.3 created 1961, deleted 2014
